Curated chemical-gene interactions, Comparative Toxicogenomics Database
Organism: Homo sapiens

Effects on cell and tissue processes:
- the compound affects the reaction [TGFB1 protein results in increased collagen biosynthetic process], in Fibroblasts, Cells, Cultured (PMID 26209236)

Compound: SPL-334 (MeSH C000602674)
